Pathway figure: Endoribonuclease-mediated control of hns mRNA stability constitutes a key regulatory pathway for Salmonella Typhimurium pathogenicity island 1 expression
Paper: Endoribonuclease-mediated control of hns mRNA stability constitutes a key regulatory pathway for Salmonella Typhimurium pathogenicity island 1 expression. Minho Lee, et al. PLoS Pathog. 2021 Feb;17(2):e1009263. PMC7877770, Fig 7
Text mining of the figure suggests these Homo sapiens genes: ACTA1, ACTA2, ACTG1, ACTB, ACTC1, ACTG2, SPI1

Caption: Host environmental signals triggered by the exposure of S. Typhimurium to low oxygen (anaerobic) conditions activate the regulation of the oxygen sensing regulator, FNR. FNR reduces RNase III levels by inhibiting rnc gene expression and promotes rng mRNA by activating rng gene expression, leading to increased cellular RNase G levels. RNase G induction accelerates the degradation of the hns mRNA 5′ UTR, thus downregulating hns mRNA levels. H-NS usually represses hilA gene expression; however, decreased cellular H-NS levels appear to activate the hilA promoter. HilA activates SPI-1 T3SS genes and induces the encoded effector proteins. These virulence cascades increase the invasiveness of S. Typhimurium to result in pathogenic S. Typhimurium infection.
